Alternate Carbon Metabolism in Escherichia coli HS
Subsystem of iEcHS_1320, a genome-scale metabolic model of Escherichia coli HS. It holds 201 reactions and 177 genes.

1. 3-hydroxycinnamate hydroxylase, EC 1.14.13.127
   3-hydroxycinnamic acid + H+ + NADH + O2 -> 2,3-dihydroxicinnamic acid + H2O + NAD+  (cytosol)
   Genes: mhpA

2. 2,3-dihydroxycinnamate 1,2-dioxygenase, EC 1.13.11.16
   2,3-dihydroxicinnamic acid + O2 -> H+ + 2-hydroxy-6-ketononatrienedioate  (cytosol)
   Genes: mhpB

3. 2-hydroxy-6-ketononotrienedioate hydrolase, EC 3.7.1.14
   H2O + 2-hydroxy-6-ketononatrienedioate -> Fumarate + H+ + 2-Oxopent-4-enoate  (cytosol)
   Genes: mhpC

4. 2-oxopent-4-enoate hydratase, EC 4.2.1.80
   H2O + 2-Oxopent-4-enoate -> 4-Hydroxy-2-oxopentanoate  (cytosol)
   Genes: mhpD

5. 4-hydroxy-2-oxopentanoate aldolase, EC 4.1.3.39, 4.1.2.n4
   4-Hydroxy-2-oxopentanoate -> Acetaldehyde + Pyruvate  (cytosol)
   Genes: mhpE

6. Aldehyde dehydrogenase (acetaldehyde, NAD), EC 1.2.1.3, 1.2.1.5
   Acetaldehyde + H2O + NAD+ -> Acetate + 2 H+ + NADH  (cytosol)
   Genes: puuC

7. Aldehyde dehydrogenase (acetaldehyde, NADP), EC 1.2.1.4, 1.2.1.-, 1.2.1.5
   Acetaldehyde + H2O + NADP+ -> Acetate + 2 H+ + NADPH  (cytosol)
   Genes: aldB

8. 2-dehydro-3-deoxy-6-phosphogalactonate aldolase, EC 4.1.2.21, 4.1.2.55
   2-Dehydro-3-deoxy-D-galactonate 6-phosphate <-> Glyceraldehyde 3-phosphate + Pyruvate  (cytosol)
   Genes: EcHS_A3905

9. Tagatose-bisphosphate aldolase, EC 4.1.2.40
   D-Tagatose 1,6-biphosphate <-> Dihydroxyacetone phosphate + Glyceraldehyde 3-phosphate  (cytosol)
   Genes: (EcHS_A3322 and agaY) or (EcHS_A2231 and EcHS_A2232)

10. L-fuculose 1-phosphate aldolase, EC 4.1.2.17
   L-Fuculose 1-phosphate <-> Dihydroxyacetone phosphate + L-Lactaldehyde  (cytosol)
   Genes: EcHS_A2876 or fucA

11. Glycerol-3-phosphate dehydrogenase (NADP), EC 1.1.1.94
   Glycerol 3-phosphate + NADP+ <-> Dihydroxyacetone phosphate + H+ + NADPH  (cytosol)
   Genes: EcHS_A3820

12. Rhamnulose-1-phosphate aldolase, EC 4.1.2.19
   L-Rhamnulose 1-phosphate <-> Dihydroxyacetone phosphate + L-Lactaldehyde  (cytosol)
   Genes: rhaD

13. Lactaldehyde dehydrogenase, EC 1.2.1.22
   H2O + L-Lactaldehyde + NAD+ -> 2 H+ + L-Lactate + NADH  (cytosol)
   Genes: aldA

14. Lacaldehyde reductase (S-propane-1,2-diol forming), EC 1.1.1.77
   H+ + L-Lactaldehyde + NADH <-> (S)-Propane-1,2-diol + NAD+  (cytosol)
   Genes: fucO

15. Methylisocitrate lyase, EC 4.1.3.30
   Methylisocitrate <-> Pyruvate + Succinate  (cytosol)
   Genes: prpB

16. Propanoyl-CoA: succinate CoA-transferase, EC 2.8.3.1
   Propanoyl-CoA + Succinate -> Propionate (n-C3:0) + Succinyl-CoA  (cytosol)
   Genes: EcHS_A3078

17. Acetate-CoA ligase (ADP-forming), EC 6.2.1.13
   ATP + CoA + Propionate (n-C3:0) -> ADP + Phosphate + Propanoyl-CoA  (cytosol)
   Genes: acsA

18. 2-methylcitrate synthase, EC 2.3.3.5
   H2O + Oxaloacetate + Propanoyl-CoA -> 2-Methylcitrate + CoA + H+  (cytosol)
   Genes: prpC

19. 2-methylcitrate dehydratase, EC 4.2.1.79
   2-Methylcitrate -> Cis-2-Methylaconitate + H2O  (cytosol)
   Genes: prpD

20. 2-methylisocitrate dehydratase, EC 4.2.1.99
   Cis-2-Methylaconitate + H2O <-> Methylisocitrate  (cytosol)
   Genes: acnB

21. Phosphate acetyltransferase, EC 2.3.1.8, 2.3.1.222
   Phosphate + Propanoyl-CoA -> CoA + Propanoyl phosphate  (cytosol)
   Genes: pta1

22. Propionate kinase, EC 2.7.2.15
   ADP + Propanoyl phosphate <-> ATP + Propionate (n-C3:0)  (cytosol)
   Genes: tdcD

23. Methylmalonyl-CoA mutase
   Succinyl-CoA -> (S)-Methylmalonyl-CoA  (cytosol)
   Genes: msm

24. Methylmalonyl-CoA decarboxylase, EC 4.1.1.9, 4.1.1.41
   H+ + (S)-Methylmalonyl-CoA -> CO2 + Propanoyl-CoA  (cytosol)
   Genes: EcHS_A3077

25. Methylmalonyl-CoA mutase, EC 5.4.99.2
   Succinyl-CoA -> (R)-Methylmalonyl-CoA  (cytosol)
   Genes: msm

26. 3-(3-hydroxy-phenyl)propionate hydroxylase, EC 1.14.13.127
   3-(3-hydroxy-phenyl)propionate + H+ + NADH + O2 -> 3-(2,3-Dihydroxyphenyl)propanoate + H2O + NAD+  (cytosol)
   Genes: mhpA

27. 2,3-dihydroxypheylpropionate 1,2-dioxygenase, EC 1.13.11.16
   3-(2,3-Dihydroxyphenyl)propanoate + O2 -> H+ + 2-Hydroxy-6-oxonona-2,4-diene-1,9-dioate  (cytosol)
   Genes: mhpB

28. 2-hydroxy-6-ketonona-2,4-dienedioic acid hydrolase, EC 3.7.1.14
   H2O + 2-Hydroxy-6-oxonona-2,4-diene-1,9-dioate -> H+ + 2-Oxopent-4-enoate + Succinate  (cytosol)
   Genes: mhpC

29. Alpha-amylase
   1,4-alpha-D-glucan -> Maltohexaose  (cytosol)
   Genes: amyA

30. Amylomaltase (maltohexaose), EC 2.4.1.25
   Maltose + Maltohexaose -> D-Glucose + Maltoheptaose  (cytosol)
   Genes: malQ

31. D-glucose O-acetyltransferase, EC 2.3.1.79
   Acetyl-CoA + D-Glucose <-> 6-Acetyl-D-glucose + CoA  (cytosol)
   Genes: maa

32. Xylose isomerase, EC 5.3.1.5
   D-Glucose <-> D-Fructose  (cytosol)
   Genes: xylA

33. Hexokinase (D-fructose:ATP), EC 2.7.1.1, 2.7.1.4
   ATP + D-Fructose -> ADP + D-Fructose 6-phosphate + H+  (cytosol)
   Genes: mak

34. D-fructose 6-phosphate phosphatase
   D-Fructose 6-phosphate + H2O -> D-Fructose + Phosphate  (cytosol)
   Genes: supH

35. Mannitol-1-phosphate 5-dehydrogenase, EC 1.1.1.17
   D-Mannitol 1-phosphate + NAD+ <-> D-Fructose 6-phosphate + H+ + NADH  (cytosol)
   Genes: mtlD

36. Mannose-6-phosphate isomerase, EC 5.3.1.8
   D-Mannose 6-phosphate <-> D-Fructose 6-phosphate  (cytosol)
   Genes: manA

37. Sorbitol-6-phosphate dehydrogenase, EC 1.1.1.140
   NAD+ + D-Sorbitol 6-phosphate <-> D-Fructose 6-phosphate + H+ + NADH  (cytosol)
   Genes: srlD

38. Maltodextrin phosphorylase (maltoheptaose), EC 2.4.1.1
   Maltoheptaose + Phosphate <-> D-Glucose 1-phosphate + Maltohexaose  (cytosol)
   Genes: malP

39. Maltodextrin phosphorylase (maltopentaose), EC 2.4.1.1
   Maltopentaose + Phosphate <-> D-Glucose 1-phosphate + Maltotetraose  (cytosol)
   Genes: malP

40. Maltodextrin phosphorylase (maltohexaose), EC 2.4.1.1
   Maltohexaose + Phosphate <-> D-Glucose 1-phosphate + Maltopentaose  (cytosol)
   Genes: malP

41. Phosphoglucomutase, EC 5.4.2.2, 5.4.2.8, 5.4.2.5
   D-Glucose 1-phosphate <-> D-Glucose 6-phosphate  (cytosol)
   Genes: EcHS_A2826 or pgm

42. Fructoselysine phosphate deglycase
   Fructoselysine Phosphate + H2O <-> D-Glucose 6-phosphate + L-Lysine  (cytosol)
   Genes: EcHS_A3567

43. Alpha,alpha-trehalose-phosphate synthase (UDP-forming), EC 2.4.1.15
   D-Glucose 6-phosphate + UDPglucose -> H+ + Alpha,alpha'-Trehalose 6-phosphate + UDP  (cytosol)
   Genes: otsA

44. Trehalose-6-phosphate hydrolase, EC 3.2.1.93, 3.2.1.122
   H2O + Alpha,alpha'-Trehalose 6-phosphate -> D-Glucose 6-phosphate + D-Glucose  (cytosol)
   Genes: treC

45. Trehalose-phosphatase, EC 3.1.3.12
   H2O + Alpha,alpha'-Trehalose 6-phosphate -> Phosphate + Trehalose  (cytosol)
   Genes: otsB

46. Alpha,alpha-trehalase, EC 3.2.1.28
   H2O + Trehalose -> 2 D-Glucose  (cytosol)
   Genes: treF

47. UDPglucose--hexose-1-phosphate uridylyltransferase, EC 2.7.7.12
   Alpha-D-Galactose 1-phosphate + UDPglucose <-> D-Glucose 1-phosphate + UDPgalactose  (cytosol)
   Genes: galT

48. UDPglucose 4-epimerase, EC 5.1.3.2
   UDPglucose <-> UDPgalactose  (cytosol)
   Genes: galE

49. Amylomaltase (maltopentaose), EC 2.4.1.25
   Maltose + Maltopentaose -> D-Glucose + Maltohexaose  (cytosol)
   Genes: malQ

50. Maltodextrin glucosidase (maltohexaose), EC 3.2.1.20
   H2O + Maltohexaose -> D-Glucose + Maltopentaose  (cytosol)
   Genes: malZ

51. Maltodextrin glucosidase (maltopentaose), EC 3.2.1.20, 3.2.1.74
   H2O + Maltopentaose -> D-Glucose + Maltotetraose  (cytosol)
   Genes: malZ

52. Amylomaltase (maltotetraose), EC 2.4.1.25
   Maltose + Maltotetraose -> D-Glucose + Maltopentaose  (cytosol)
   Genes: malQ

53. Maltodextrin glucosidase (maltotetraose)
   H2O + Maltotetraose -> D-Glucose + Maltotriose  (cytosol)
   Genes: malZ

54. Amylomaltase (maltotriose), EC 2.4.1.25
   Maltose + Maltotriose -> D-Glucose + Maltotetraose  (cytosol)
   Genes: malQ

55. Maltodextrin glucosidase (maltotriose), EC 3.2.1.20
   H2O + Maltotriose -> D-Glucose + Maltose  (cytosol)
   Genes: malZ

56. Maltose O-acetyltransferase, EC 2.3.1.79
   Acetyl-CoA + Maltose <-> Acetyl-maltose + CoA  (cytosol)
   Genes: maa

57. Maltodextrin glucosidase (maltoheptaose), EC 3.2.1.20
   H2O + Maltoheptaose -> D-Glucose + Maltohexaose  (cytosol)
   Genes: malZ

58. Alpha-amylase (periplasm)
   1,4-alpha-D-glucan -> Maltohexaose  (periplasm)
   Genes: malS

59. Arbutin 6-phosphate glucohydrolase, EC 3.2.1.86
   Arbutin 6-phosphate + H2O -> D-Glucose 6-phosphate + Hydroquinone  (cytosol)
   Genes: bglA

60. N-acetylmuramate 6-phosphate hydrolase, EC 4.2.1.126
   N-acetylmuramate 6-phosphate + H2O -> N-Acetyl-D-glucosamine 6-phosphate + D-Lactate  (cytosol)
   Genes: murQ

61. N-acetylglucosamine-6-phosphate deacetylase, EC 3.5.1.25
   N-Acetyl-D-glucosamine 6-phosphate + H2O -> Acetate + D-Glucosamine 6-phosphate  (cytosol)
   Genes: nagA2

62. Glucosamine-6-phosphate deaminase, EC 3.5.99.6
   D-Glucosamine 6-phosphate + H2O -> D-Fructose 6-phosphate + Ammonium  (cytosol)
   Genes: nagB

63. N-acetylmannosamine 6-phosphate epimerase, EC 5.1.3.9
   N-Acetyl-D-mannosamine 6-phosphate <-> N-Acetyl-D-glucosamine 6-phosphate  (cytosol)
   Genes: EcHS_A3411

64. Arabinose-5-phosphate isomerase, EC 5.3.1.13
   D-Ribulose 5-phosphate <-> D-Arabinose 5-phosphate  (cytosol)
   Genes: kdsD or gutQ

65. N-Acetylneuraminate lyase, EC 4.1.3.3
   N-Acetylneuraminate -> N-Acetyl-D-mannosamine + Pyruvate  (cytosol)
   Genes: nanA

66. N-acetyl-D-mannosamine kinase, EC 2.7.1.60
   N-Acetyl-D-mannosamine + ATP -> N-Acetyl-D-mannosamine 6-phosphate + ADP + H+  (cytosol)
   Genes: EcHS_A3410

67. Adenosine hydrolase, EC 3.2.2.8, 3.2.2.7, 3.2.2.1
   Adenosine + H2O -> Adenine + D-Ribose  (cytosol)
   Genes: rihC

68. Ribokinase, EC 2.7.1.15
   ATP + D-Ribose -> ADP + H+ + Alpha-D-Ribose 5-phosphate  (cytosol)
   Genes: rbsK

69. Phosphopentomutase, EC 5.4.2.7, 5.4.2.2
   Alpha-D-Ribose 1-phosphate <-> Alpha-D-Ribose 5-phosphate  (cytosol)
   Genes: EcHS_A3575 or deoB

70. Ribose 5-phosphate phosphatase
   H2O + Alpha-D-Ribose 5-phosphate -> Phosphate + D-Ribose  (cytosol)
   Genes: supH

71. Alcohol dehydrogenase (glycerol), EC 1.1.1.72, 1.1.1.21
   D-Glyceraldehyde + H+ + NADH <-> Glycerol + NAD+  (cytosol)
   Genes: adhC

72. Glycerol dehydrogenase, EC 1.1.1.6
   Glycerol + NAD+ -> Dihydroxyacetone + H+ + NADH  (cytosol)
   Genes: gldA

73. Dihydroxyacetone phosphotransferase, EC 2.7.1.121
   Dihydroxyacetone + Phosphoenolpyruvate -> Dihydroxyacetone phosphate + Pyruvate  (cytosol)
   Genes: dhaK and EcHS_A1303 and dhaM and ptsH and ptsI

74. Glycerol kinase, EC 2.7.1.30
   ATP + Glycerol -> ADP + Glycerol 3-phosphate + H+  (cytosol)
   Genes: glpK

75. Glycerol-3-phosphatase, EC 3.1.3.2, 3.1.3.21
   Glycerol 3-phosphate + H2O -> Glycerol + Phosphate  (cytosol)
   Genes: supH

76. Aldehyde dehydrogenase (phenylacetaldehyde, NAD), EC 1.2.1.5, 1.2.1.39
   H2O + NAD+ + Phenylacetaldehyde <-> 2 H+ + NADH + Phenylacetic acid  (cytosol)
   Genes: feaB

77. Phenylacetate-CoA ligase, EC 6.2.1.30
   ATP + CoA + Phenylacetic acid -> AMP + Phenylacetyl-CoA + Diphosphate  (cytosol)
   Genes: paaF

78. Ring 1,2-phenylacetyl-CoA epoxidase (NADPH)
   H+ + NADPH + O2 + Phenylacetyl-CoA -> H2O + NADP+ + Ring 1,2-epoxyphenylacetyl-CoA  (cytosol)
   Genes: paaG and paaH and paaI and paaJ and paaK

79. Ring 1,2-epoxyphenylacetyl-CoA isomerase (oxepin-CoA forming)
   Ring 1,2-epoxyphenylacetyl-CoA <-> 2-oxepin-2(3H)-ylideneacetyl-CoA  (cytosol)
   Genes: paaB

80. Oxepin-CoA hydrolase/ 3-oxo-5,6-dehydrosuberyl-CoA semialdehyde dehydrogenase (NADP+)
   2-oxepin-2(3H)-ylideneacetyl-CoA + 2 H2O + NADP+ -> 3-oxo-5,6-dehydrosuberyl-CoA + 2 H+ + NADPH  (cytosol)
   Genes: paaN

81. 3-oxo-5,6-dehydrosuberyl-CoA thiolase, EC 2.3.1.223
   3-oxo-5,6-dehydrosuberyl-CoA + CoA -> 2,3-dehydroadipyl-CoA + Acetyl-CoA  (cytosol)
   Genes: paaB and pcaF

82. 2,3-dehydroadipyl-CoA hydratase, EC 4.2.1.17
   2,3-dehydroadipyl-CoA + H2O <-> (3S)-3-Hydroxyadipyl-CoA  (cytosol)
   Genes: EcHS_A1480

83. 3-hydroxyadipyl-CoA dehydrogenase (NAD+), EC 1.1.1.35, 1.1.1.157
   (3S)-3-Hydroxyadipyl-CoA + NAD+ <-> H+ + NADH + 3-Oxoadipyl-CoA  (cytosol)
   Genes: paaC

84. 3-oxoadipyl-CoA thiolase, EC 2.3.1.16, 2.3.1.174
   CoA + 3-Oxoadipyl-CoA -> Acetyl-CoA + Succinyl-CoA  (cytosol)
   Genes: pcaF

85. Acetyl-CoA:acetoacetyl-CoA transferase, EC 2.8.3.9, 2.8.3.8
   Acetoacetate + Acetyl-CoA -> Acetoacetyl-CoA + Acetate  (cytosol)
   Genes: pcaI and EcHS_A2363

86. Acetyl-CoA:butyrate-CoA transferase, EC 2.8.3.8
   Acetyl-CoA + Butyrate (n-C4:0) -> Acetate + Butanoyl-CoA  (cytosol)
   Genes: pcaI and EcHS_A2363

87. Acetyl-CoA:hexanoate-CoA transferase, EC 2.8.3.8
   Acetyl-CoA + Hexanoate (n-C6:0) -> Acetate + Hexanoyl-CoA (n-C6:0CoA)  (cytosol)
   Genes: pcaI and EcHS_A2363

88. Aldehyde dehydrogenase (propanal, NADP)
   H2O + NADP+ + Propanal -> 2 H+ + NADPH + Propionate (n-C3:0)  (cytosol)
   Genes: aldB

89. Aldehyde dehydrogenase (butanal, NAD)
   Butanal + H2O + NAD+ -> Butyrate (n-C4:0) + 2 H+ + NADH  (cytosol)

90. Allantoate amidohydrolase, EC 3.5.3.9
   Allantoate + 2 H2O + 2 H+ -> CO2 + 2 Ammonium + (-)-Ureidoglycolate  (cytosol)
   Genes: allC

91. Ureidoglycolate dehydrogenase, EC 1.1.1.154, 1.1.1.350
   NAD+ + (-)-Ureidoglycolate -> H+ + NADH + Oxalureate  (cytosol)
   Genes: allD

92. Altronate hydrolase, EC 4.2.1.7
   D-Altronate -> 2-Dehydro-3-deoxy-D-gluconate + H2O  (cytosol)
   Genes: uxaA

93. 2-dehydro-3-deoxygluconokinase, EC 2.7.1.45, 2.7.1.178
   2-Dehydro-3-deoxy-D-gluconate + ATP -> 2-Dehydro-3-deoxy-D-gluconate 6-phosphate + ADP + H+  (cytosol)
   Genes: kdgK

94. L-ascorbate 6-phosphate lactonase, EC 3.1.1.-
   L-ascorbate-6-phosphate + H2O -> 3-keto-L-gulonate-6-phosphate + H+  (cytosol)
   Genes: EcHS_A4436

95. 3-keto-L-gulonate 6-phosphate decarboxylase, EC 4.1.1.85
   3-keto-L-gulonate-6-phosphate + H+ -> CO2 + L-Xylulose 5-phosphate  (cytosol)
   Genes: EcHS_A4440 or sgbH

96. L-xylulose 5-phosphate 3-epimerase, EC 5.-.-.-, 5.1.3.22
   L-Xylulose 5-phosphate -> L-Ribulose 5-phosphate  (cytosol)
   Genes: ulaE

97. L-ribulose-phosphate 4-epimerase, EC 5.1.3.4
   L-Ribulose 5-phosphate <-> D-Xylulose 5-phosphate  (cytosol)
   Genes: ulaF or sgbE or araD

98. L-arabinose isomerase, EC 5.3.1.4, 5.3.1.5
   L-Arabinose <-> L-Ribulose  (cytosol)
   Genes: araA

99. L-ribulokinase (L-ribulose), EC 2.7.1.16
   ATP + L-Ribulose -> ADP + H+ + L-Ribulose 5-phosphate  (cytosol)
   Genes: araB

100. Cinnamate dioxygenase, EC 1.14.12.19
   Trans-Cinnamate + H+ + NADH + O2 -> Cis-3-(3-carboxyethenyl)-3,5-cyclohexadiene-1,2-diol + NAD+  (cytosol)
   Genes: hcaE and hcaF and hcaC and hcaD

101. 2,3-dihydroxycinnamate dehydrogenase, EC 1.3.1.87
   Cis-3-(3-carboxyethenyl)-3,5-cyclohexadiene-1,2-diol + NAD+ -> 2,3-dihydroxicinnamic acid + H+ + NADH  (cytosol)
   Genes: hcaB

102. Cytidine hydrolase, EC 3.2.2.3, 3.2.2.8
   Cytidine + H2O -> Cytosine + D-Ribose  (cytosol)
   Genes: EcHS_A2298 or EcHS_A0696 or rihC

103. 2,3-diaminopropionate amonnia lyase, EC 4.3.1.15
   2,3-diaminopropionate + H2O -> 2 Ammonium + Pyruvate  (cytosol)
   Genes: EcHS_A3031

104. Dihydropteridine reductase, EC 1.5.1.34
   6,7-Dihydropteridine + 3 H+ + NADPH -> NADP+ + 5,6,7,8-tetrahydropteridine  (cytosol)
   Genes: nfnB Closed in the default model.

105. Dihydropteridine reductase (NADH), EC 1.5.1.34
   6,7-Dihydropteridine + 3 H+ + NADH -> NAD+ + 5,6,7,8-tetrahydropteridine  (cytosol)
   Genes: nfnB Closed in the default model.

106. Diacetylchitobiose-6-phosphate hydrolase
   Diacetylchitobiose-6-phosphate + H2O -> N-Acetyl-D-glucosamine 6-phosphate + N-Acetyl-D-glucosamine  (cytosol)
   Genes: chbF

107. 2,5-diketo-D-gluconate reductase
   2,5-diketo-D-gluconate + H+ + NADPH -> 2-Dehydro-L-gulonate + NADP+  (cytosol)
   Genes: dkgB or dkgA

108. 2-Dehydro-L-gulonate reductase to gluconate (NADH)
   2-Dehydro-L-gulonate + H+ + NADH -> D-Gluconate + NAD+  (cytosol)
   Genes: tkrA

109. 5-dehydro-D-gluconate reductase, EC 1.1.1.69
   5-Dehydro-D-gluconate + H+ + NADPH <-> D-Gluconate + NADP+  (cytosol)
   Genes: idnO

110. Gluconokinase, EC 2.7.1.12
   ATP + D-Gluconate -> 6-Phospho-D-gluconate + ADP + H+  (cytosol)
   Genes: idnK or gntK

111. 2-Dehydro-L-gulonate reductase to gluconate (NADPH)
   2-Dehydro-L-gulonate + H+ + NADPH -> D-Gluconate + NADP+  (cytosol)
   Genes: tkrA

112. 2-dehydro-L-gulonate reductase (NADH)
   2-Dehydro-L-gulonate + H+ + NADH -> L-Idonate + NAD+  (cytosol)
   Genes: tkrA

113. L-idonate 5-dehydrogenase, EC 1.1.1.264, 1.1.1.366
   5-Dehydro-D-gluconate + H+ + NADH <-> L-Idonate + NAD+  (cytosol)
   Genes: idnD

114. 2-dehydro-L-gulonate reductase (NADPH)
   2-Dehydro-L-gulonate + H+ + NADPH -> L-Idonate + NADP+  (cytosol)
   Genes: tkrA

115. 2,5-diketo-D-gluconate reductase (NADH)
   2,5-diketo-D-gluconate + H+ + NADH -> 5-Dehydro-D-gluconate + NAD+  (cytosol)
   Genes: tkrA

116. L-indonate 5-dehydrogenase (NADP), EC 1.1.1.264
   5-Dehydro-D-gluconate + H+ + NADPH -> L-Idonate + NADP+  (cytosol)
   Genes: idnD

117. 2,5-diketo-D-gluconate reductase (NADPH), EC 1.1.1.215
   2,5-diketo-D-gluconate + H+ + NADPH -> 5-Dehydro-D-gluconate + NADP+  (cytosol)
   Genes: tkrA

118. 2,3 dioxo-L-gulonate reductase, EC 1.1.1.130
   2,3-Dioxo-L-gulonate + H+ + NADH -> 3-Dehydro-L-gulonate + NAD+  (cytosol)
   Genes: dlgD

119. 3-keto-L-gulonate kinase, EC 2.7.1.53
   3-Dehydro-L-gulonate + ATP -> 3-keto-L-gulonate-6-phosphate + ADP + H+  (cytosol)
   Genes: lyx

120. D(-)-tartrate dehydratase, EC 4.2.1.81
   D-tartrate -> H2O + Oxaloacetate  (cytosol)
   Genes: fumA

121. L-fucose isomerase, EC 5.3.1.3
   L-Fucose <-> L-fuculose  (cytosol)
   Genes: fucI

122. L-fuculokinase, EC 2.7.1.51
   ATP + L-fuculose -> ADP + L-Fuculose 1-phosphate + H+  (cytosol)
   Genes: fucK

123. Fructose-1-phosphate kinase, EC 2.7.1.56
   ATP + D-Fructose 1-phosphate -> ADP + D-Fructose 1,6-bisphosphate + H+  (cytosol)
   Genes: fruK

124. Fructoselysine 3-epimerase
   Psicoselysine <-> Fructoselysine  (cytosol)
   Genes: EcHS_A3568

125. Fructoselysine Kinase
   ATP + Fructoselysine -> ADP + Fructoselysine Phosphate + H+  (cytosol)
   Genes: EcHS_A3569

126. Glycerol-2-phosphate phosphatase, EC 3.1.3.19
   Glycerol 2-phosphate + H2O -> Glycerol + Phosphate  (cytosol)
   Genes: suhB

127. Glycerol 2-phosphate phosphatase (periplasmic), EC 3.1.3.19
   Glycerol 2-phosphate + H2O -> Glycerol + Phosphate  (periplasm)
   Genes: aphA

128. Glucarate dehydratase, EC 4.2.1.40
   D-Glucarate -> 5-Dehydro-4-deoxy-D-glucarate + H2O  (cytosol)
   Genes: EcHS_A2932 or EcHS_A2931

129. 5-dehydro-4-deoxyglucarate aldolase, EC 4.1.2.20
   5-Dehydro-4-deoxy-D-glucarate -> 2-Hydroxy-3-oxopropanoate + Pyruvate  (cytosol)
   Genes: garL

130. Hydroxypyruvate isomerase, EC 5.3.1.22
   Hydroxypyruvate <-> 2-Hydroxy-3-oxopropanoate  (cytosol)
   Genes: hyi

131. Tartronate semialdehyde reductase, EC 1.1.1.60
   2-Hydroxy-3-oxopropanoate + H+ + NADH <-> (R)-Glycerate + NAD+  (cytosol)
   Genes: EcHS_A0583 or garR

132. Galactitol-1-phosphate dehydrogenase, EC 1.1.1.251
   Galactitol 1-phosphate + NAD+ <-> H+ + NADH + D-Tagatose 6-phosphate  (cytosol)
   Genes: gatD

133. Phosphofructokinase, EC 2.7.1.11, 2.7.1.144, 2.7.1.56
   ATP + D-Tagatose 6-phosphate -> ADP + H+ + D-Tagatose 1,6-biphosphate  (cytosol)
   Genes: pfkA

134. Glucuronate isomerase (D-glucuronate), EC 5.3.1.12
   D-Glucuronate <-> D-Fructuronate  (cytosol)
   Genes: uxaC

135. Mannonate oxidoreductase, EC 1.1.1.57
   D-Mannonate + NAD+ <-> D-Fructuronate + H+ + NADH  (cytosol)
   Genes: EcHS_A4549

136. Glucuronate isomerase (D-galacturonate), EC 5.3.1.12
   D-Galacturonate <-> D-Tagaturonate  (cytosol)
   Genes: uxaC

137. Tagaturonate reductase, EC 1.1.1.58
   D-Altronate + NAD+ <-> H+ + NADH + D-Tagaturonate  (cytosol)
   Genes: uxaB

138. Hydroxypyruvate reductase (NADH), EC 1.1.1.26, 1.1.1.29, 1.1.1.81
   H+ + Hydroxypyruvate + NADH -> (R)-Glycerate + NAD+  (cytosol)
   Genes: EcHS_A1151 or tkrA

139. Hydroxypyruvate reductase (NADPH), EC 1.1.1.79, 1.1.1.81
   H+ + Hydroxypyruvate + NADPH -> (R)-Glycerate + NADP+  (cytosol)
   Genes: EcHS_A1151 or tkrA

140. Galactarate dehydratase, EC 4.2.1.42
   D-Galactarate -> 5-Dehydro-4-deoxy-D-glucarate + H2O  (cytosol)
   Genes: garD

141. L-galactonate oxidoreductase, EC 1.1.1.
   L-Galactonate + NAD+ -> H+ + NADH + D-Tagaturonate  (cytosol)
   Genes: EcHS_A4590

142. Galactonate dehydratase, EC 4.2.1.140, 4.2.1.6
   D-Galactonate -> 2-Dehydro-3-deoxy-D-galactonate + H2O  (cytosol)
   Genes: EcHS_A3904

143. 2-dehydro-3-deoxygalactonokinase, EC 2.7.1.58, 2.7.1.178
   2-Dehydro-3-deoxy-D-galactonate + ATP -> 2-Dehydro-3-deoxy-D-galactonate 6-phosphate + ADP + H+  (cytosol)
   Genes: dgoK

144. B-galactosidase, EC 3.2.1.23, 3.2.1.108
   H2O + Lactose -> D-Galactose + D-Glucose  (cytosol)
   Genes: lacZ

145. Galactokinase, EC 2.7.1.6
   ATP + D-Galactose <-> ADP + Alpha-D-Galactose 1-phosphate + H+  (cytosol)
   Genes: galK

146. B-galactosidase, EC 3.2.1.23, 3.2.1.108
   H2O + Lactose -> D-Galactose + D-Glucose  (periplasm)
   Genes: bglX

147. Aldose-1-epimerase, EC 5.1.3.3
   Beta D-Galactose -> D-Galactose  (periplasm)
   Genes: galM

148. A-galactosidase (melibiose), EC 3.2.1.22
   H2O + Melibiose -> D-Galactose + D-Glucose  (cytosol)
   Genes: melA

149. Lyxose isomerase, EC 5.3.1.-
   L-Lyxose -> L-Xylulose  (cytosol)
   Genes: rhaA

150. L-xylulokinase, EC 2.7.1.53
   ATP + L-Xylulose -> ADP + H+ + L-Xylulose 5-phosphate  (cytosol)
   Genes: araB or lyx

151. Malate decarboxylating oxidoreductase (decarboxylating), EC 1.1.1.83
   D-Malate + NAD+ -> CO2 + NADH + Pyruvate  (cytosol)
   Genes: ttuC

152. 2-O-alpha-mannosyl-6-phosphate-D-glycerate hydrolase, EC 3.2.1.170
   H2O + 2(alpha-D-Mannosyl-6-phosphate)-D-glycerate -> (R)-Glycerate + D-Mannose 6-phosphate  (cytosol)
   Genes: mngB

153. Mannose 6-phosphate phosphatase
   H2O + D-Mannose 6-phosphate -> D-Mannose + Phosphate  (cytosol)
   Genes: supH

154. Hexokinase (D-mannose:ATP), EC 2.7.1.1, 2.7.1.7
   ATP + D-Mannose -> ADP + H+ + D-Mannose 6-phosphate  (cytosol)

155. Phosphomannomutase, EC 5.4.2.8
   D-Mannose 1-phosphate <-> D-Mannose 6-phosphate  (cytosol)
   Genes: EcHS_A2172

156. D-mannonate hydrolyase, EC 4.2.1.8
   D-Mannonate -> 2-Dehydro-3-deoxy-D-gluconate + H2O  (cytosol)
   Genes: uxuA

157. 2-Oxobutanoate formate lyase, EC 2.3.1.54
   2-Oxobutanoate + CoA -> Formate + Propanoyl-CoA  (cytosol)
   Genes: ((pflA and pflB1) and grcA) or (pflA and pflB1)

158. Formyl-CoA Transferase, EC 2.8.3.16
   Formyl-CoA(4-) + Oxalate <-> Formate + Oxalyl-CoA  (cytosol)
   Genes: frc

159. Oxalyl-CoA decarboxylase, EC 4.1.1.8
   H+ + Oxalyl-CoA -> CO2 + Formyl-CoA(4-)  (cytosol)
   Genes: EcHS_A2510

160. Phytase (periplasm)
   6 H2O + Myo-Inositol hexakisphosphate -> Myo-Inositol + 6 Phosphate  (periplasm)
   Genes: appA

161. Phosphoglycolate phosphatase, EC 3.1.3.18
   2-Phosphoglycolate + H2O -> Glycolate + Phosphate  (cytosol)
   Genes: gph

162. Glycolate oxidase
   Glycolate + Ubiquinone-8 -> Glyoxylate + Ubiquinol-8  (cytosol)
   Genes: glcD and glcF and glcE

163. Glycolate oxidase
   Glycolate + Menaquinone 8 -> Glyoxylate + Menaquinol 8  (cytosol)
   Genes: glcD and glcF and glcE

164. Glycolate oxidase
   2-Demethylmenaquinone 8 + Glycolate -> 2-Demethylmenaquinol 8 + Glyoxylate  (cytosol)
   Genes: glcD and glcF and glcE

165. Phosphopentomutase 2 (deoxyribose), EC 5.4.2.7
   2-Deoxy-D-ribose 1-phosphate <-> 2-Deoxy-D-ribose 5-phosphate  (cytosol)
   Genes: deoB

166. Deoxyribose-phosphate aldolase, EC 4.1.2.4
   2-Deoxy-D-ribose 5-phosphate -> Acetaldehyde + Glyceraldehyde 3-phosphate  (cytosol)
   Genes: deoC

167. Phenylpropanoate Dioxygenase, EC 1.14.12.19
   H+ + NADH + O2 + Phenylpropanoate -> Cis-3-(3-carboxyethyl)-3,5-cyclohexadiene-1,2-diol + NAD+  (cytosol)
   Genes: hcaE and hcaF and hcaC and hcaD

168. 2,3-dihydroxyphenylpropionate dehydrogenase, EC 1.3.1.87
   Cis-3-(3-carboxyethyl)-3,5-cyclohexadiene-1,2-diol + NAD+ -> 3-(2,3-Dihydroxyphenyl)propanoate + H+ + NADH  (cytosol)
   Genes: hcaB

169. Ribose 1-phosphokinase
   ATP + Alpha-D-Ribose 1-phosphate -> ADP + H+ + D-Ribose 1,5-bisphosphate  (cytosol)

170. Ribose-1,5-bisphosphokinase, EC 2.7.4.23
   ATP + D-Ribose 1,5-bisphosphate -> ADP + 5-Phospho-alpha-D-ribose 1-diphosphate  (cytosol)
   Genes: phnN

171. Ribose 5-phosphate phosphatase
   H2O + Alpha-D-Ribose 5-phosphate -> Phosphate + D-Ribose  (periplasm)
   Genes: aphA

172. L-rhamnose isomerase, EC 5.3.1.14
   L-Rhamnose <-> L-Rhamnulose  (cytosol)
   Genes: rhaA

173. Rhamnulokinase, EC 2.7.1.5
   ATP + L-Rhamnulose -> ADP + H+ + L-Rhamnulose 1-phosphate  (cytosol)
   Genes: rhaB

174. L(+)-tartrate dehydratase, EC 4.2.1.32
   L-tartrate -> H2O + Oxaloacetate  (cytosol)
   Genes: ddtA and ttdB

175. Taurine dioxygenase, EC 1.14.11.17
   2-Oxoglutarate + O2 + Taurine -> Aminoacetaldehyde + CO2 + H+ + Sulfite + Succinate  (cytosol)
   Genes: tauD

176. Alpha,alpha-trehalase (periplasm), EC 3.2.1.28
   H2O + Trehalose -> 2 D-Glucose  (periplasm)
   Genes: treA

177. UDP-N-acetyl-D-galactosamine pyrophosphohydrolase (periplasm), EC 3.6.1.45
   H2O + UDP-N-acetyl-D-galactosamine -> N-Acetyl-D-galactosamine 1-phosphate + 2 H+ + UMP  (periplasm)
   Genes: ushA

178. N-acetyl-D-galactosamine 1-phosphatase (periplasm), EC 3.1.3.10
   N-Acetyl-D-galactosamine 1-phosphate + H2O -> N-Acetyl-D-galactosamine + Phosphate  (periplasm)

179. UDP-N-acetyl-D-glucosamine pyrophosphohydrolase (periplasm), EC 3.6.1.45
   H2O + UDP-N-acetyl-D-glucosamine -> N-Acetyl-D-glucosamine 1-phosphate + 2 H+ + UMP  (periplasm)
   Genes: ushA

180. N-acetyl-D-glucosamine 1-phosphatase (periplasm), EC 3.1.3.10
   N-Acetyl-D-glucosamine 1-phosphate + H2O -> N-Acetyl-D-glucosamine + Phosphate  (periplasm)

181. UDPgalactose pyrophosphohydrolase, EC 3.6.1.45
   H2O + UDPgalactose -> Alpha-D-Galactose 1-phosphate + 2 H+ + UMP  (periplasm)
   Genes: ushA

182. D-galactose 1-phosphatase, EC 3.1.3.94
   Alpha-D-Galactose 1-phosphate + H2O -> D-Galactose + Phosphate  (periplasm)
   Genes: agp

183. UDPglucose pyrophosphohydrolase, EC 3.6.1.8, 3.6.1.45, 3.6.1.9
   H2O + UDPglucose -> D-Glucose 1-phosphate + 2 H+ + UMP  (periplasm)
   Genes: ushA

184. UDP-D-glucuronate pyrophosphohydrolase (periplasm)
   H2O + UDP-D-glucuronate -> D-Glucuronate 1-phosphate + 2 H+ + UMP  (periplasm)
   Genes: ushA

185. Glucuronate 1-phosphate phosphatase (periplasm)
   D-Glucuronate 1-phosphate + H2O -> D-Glucuronate + Phosphate  (periplasm)

186. Xylose isomerase, EC 5.3.1.5
   D-Xylose <-> D-Xylulose  (cytosol)
   Genes: xylA

187. Xylulokinase, EC 2.7.1.17
   ATP + D-Xylulose -> ADP + H+ + D-Xylulose 5-phosphate  (cytosol)
   Genes: araB or xylB

188. Uridine hydrolase, EC 3.2.2.3
   H2O + Uridine -> D-Ribose + Uracil  (cytosol)
   Genes: EcHS_A2298 or EcHS_A0696 or rihC

189. Chitobiose-6-phosphate hydrolase
   Chitobiose-6-phosphate + H2O -> N-Acetyl-D-glucosamine 6-phosphate + N-Acetyl-D-glucosamine  (cytosol)
   Genes: chbF Closed in the default model.

190. D Tagatose 1 phosphate kinase
   ATP + D-Tagatose-1-phosphate -> ADP + H+ + D-Tagatose 1,6-biphosphate  (cytosol)
   Genes: pfkB

191. 2hh24dd hydratase
   2-Hydroxyhepta-2-4-dienedioate + H2O -> 2,4-Dihydroxyhept-2-enedioate  (cytosol)
   Genes: hpaH

192. 2hh24dd hydratase
   2-Hydroxyhepta-2-4-dienedioate + H2O <-> 2,4-Dihydroxyhept-2-enedioate  (cytosol)
   Genes: hpaH

193. Salicin hydrolase, EC 3.2.1.21
   H2O + Salicin -> 2-(Hydroxymethyl)phenol + D-Glucose  (cytosol)
   Genes: EcHS_A1615

194. Cellobiose hydrolase, EC 3.2.1.86
   Cellobiose 6 phosphate -> D-Glucose 6-phosphate + D-Glucose  (cytosol)
   Genes: EcHS_A1615

195. Cellobiose hydrolase, EC 3.2.1.21, 3.2.1.74
   Cellobiose -> 2 D-Glucose  (cytosol)
   Genes: EcHS_A1615

196. L-fucose isomerase, EC 5.3.1.3
   D Arabinose <-> D-Ribulose  (cytosol)
   Genes: fucI

197. Galactosamine-6-phosphate isomerase
   N Acetyl D galactosamine 6 phosphate -> D-Tagatose 6-phosphate  (cytosol)
   Genes: agaI

198. Gamma-glutamyl-gamma aminobutyric acid dehydrogenase, EC 1.2.1.-
   Gamma-glutamyl-gamma-butyraldehyde + H2O + NADP+ <-> Gamma-glutamyl-gamma aminobutyric acid + 2 H+ + NADPH  (cytosol)
   Genes: puuC

199. Gamma-glutamyl-gamma-aminobutyric acid hydrolase, EC 3.5.1.94
   Gamma-glutamyl-gamma aminobutyric acid + H2O -> 4-Aminobutanoate + L-Glutamate  (cytosol)
   Genes: puuD

200. Gamma glutamyl putrescine synthase, EC 6.3.1.11
   ATP + L-Glutamate + Putrescine -> ADP + Gamma-glutamyl-putrescine + H+ + Phosphate  (cytosol)
   Genes: puuA

201. Gamma glutamyl putrescine oxidase
   Gamma-glutamyl-putrescine + H2O + O2 -> Gamma-glutamyl-gamma-butyraldehyde + Hydrogen peroxide + Ammonium  (cytosol)
   Genes: puuB